Relations of Homo sapiens TNNT2 in Comparative Toxicogenomics Database, through Pathway Commons
This database curates links between chemicals and genes. Its gene-to-gene pairs are inferred by rule, often only because both genes are linked to the same chemical, so the cited papers may not show a direct effect.

TNNT2 has its expression controlled by NOG [PMID 27188386]; TGFB1 [PMID 30165855].
TNNT2 has its state changed by ABCC1 [PMID 12018890, 23052202, 26598702]; AQP9 [PMID 15336539, 16968895, 19100828, 23563754, 25953102, 26598702]; CSF3 [PMID 22940758, 26598702]; SLC2A1 [PMID 17064664, 26598702].
TNNT2 is affected by 1,3-benzothiazole-2-thiol [PMID 24211530]; 17beta-estradiol [PMID 30165855]; 2,3,7,8-tetrachlorodibenzodioxine [PMID 21296121, 34747641]; 4,4'-sulfonyldiphenol [PMID 25912373]; 7beta-aminocephalosporanic acid [PMID 24211530]; 8-Br-cAMP [PMID 22079614]; Aflatoxin B2 alpha [PMID 30157460]; Arsenic [PMID 25304211]; Arsenic Trioxide [PMID 26598702]; FR900359 [PMID 37730182]; Resveratrol [PMID 25888808]; acrolein [PMID 24211530]; aflatoxin B1 [PMID 30157460]; all-trans-retinoic acid [PMID 23724009, 31600526]; ammonium hexachloroplatinate [PMID 24211530]; aristolochic acid A [PMID 33212167]; benzo[a]pyrene [PMID 27901495]; bisphenol A [PMID 25181051, 25912373, 30816183, 31830493, 34947998]; cadmium atom [PMID 36321828]; chloropicrin [PMID 24211530]; cinnamaldehyde [PMID 24211530]; copper(II) sulfate [PMID 19549813]; cytarabine [PMID 21198554]; diazinon [PMID 22964155]; dorsomorphin [PMID 27188386].
TNNT2 is affected by doxorubicin [PMID 12322705, 29385562, 29803840]; epichlorohydrin [PMID 24211530]; folic acid [PMID 21867686, 34742744]; fonofos [PMID 22847954]; hexamethylene diisocyanate [PMID 24211530]; parathion [PMID 22847954]; phenylmercury acetate [PMID 26272509, 27188386]; ribavirin [PMID 32112805]; sulforaphane [PMID 31838189]; sunitinib [PMID 31533062]; tacrolimus hydrate [PMID 12975596]; terbufos [PMID 22847954]; thiram [PMID 24211530]; trichloroethene [PMID 25847060, 33387578]; triclosan [PMID 30510588]; valproic acid [PMID 25979313, 29154799].